MNXR156619: EX M02053

Reaction: henicosanoic acid (MNXM1106854) [side 1] = henicosanoic acid (MNXM1106854) [side 2]
Mass and charge balanced. Transport between compartments.
Compounds:
- henicosanoic acid (MNXM1106854; chebi:39248), C21H42O2, charge 0, SMILES CCCCCCCCCCCCCCCCCCCCC(=O)O

The same reaction in each source database:
- BiGG EX_M02053_e (EX M02053): Heneicosanoic Acid [model boundary] = Heneicosanoic Acid [extracellular]
- BiGG HMR_0308 (HMR 0308): Heneicosanoic Acid [cytosol] = Heneicosanoic Acid [extracellular]
- VMH HMR_0308: Heneicosanoic acid [extracellular] => Heneicosanoic acid [cytosol]
- VMH HMR_9776: Heneicosanoic acid [lysosome] => Heneicosanoic acid [cytosol]
